Organism: Mus musculus

Receptors in cell-cell communication lists:
1. Ccr10 (C-C chemokine receptor type 10): listed by OmniPath ligrecextra; stimulation

Ligand: A0A1B0GSX6